RHEA:62436: L-lyxonate dehydratase

Enzyme classification: EC 4.2.1.176, L-lyxonate dehydratase
Equation: L-lyxonate = 2-dehydro-3-deoxy-L-arabinonate + H2O
Left side:
- L-lyxonate: CHEBI:145753; formula C5H9O6, charge -1; SMILES O=C([O-])[C@H](O)[C@H](O)[C@@H](O)CO
Right side:
- 2-dehydro-3-deoxy-L-arabinonate: CHEBI:35173; formula C5H7O5, charge -1; SMILES O=C([O-])C(=O)C[C@@H](O)CO
- H2O [water]: CHEBI:15377; formula H2O, charge 0; SMILES O
Reaction SMILES (left to right): O=C([O-])[C@H](O)[C@H](O)[C@@H](O)CO>>O=C([O-])C(=O)C[C@@H](O)CO.[H]O[H]
Status: approved, chemically balanced.
Gene Ontology function: GO:0140356 L-lyxonate dehydratase activity
Cross-references: MetaCyc RXN-15590; KEGG R12761

Enzymes curated in Swiss-Prot (5 proteins, 5 organisms):
- Dinoroseobacter shibae (strain DSM 16493 / NCIMB 14021 / DFL 12): Dshi_2447, L-lyxonate dehydratase (A8LS88; physiological direction left-to-right; experimental; PMID:24831290)
- Verminephrobacter eiseniae (strain EF01-2): Veis_2709, L-lyxonate dehydratase (A1WLE4; physiological direction left-to-right; experimental; PMID:24831290)
- Cupriavidus necator (strain ATCC 17699 / DSM 428 / KCTC 22496 / NCIMB 10442 / H16 / Stanier 337) (Ralstonia eutropha): lyxD, L-lyxonate dehydratase (Q0K4Q6; physiological direction left-to-right; by similarity)
- Pseudomonas aeruginosa (strain ATCC 15692 / DSM 22644 / CIP 104116 / JCM 14847 / LMG 12228 / 1C / PRS 101 / PAO1): lyxD, L-lyxonate dehydratase (Q9I1Q2; physiological direction left-to-right; by similarity)
- Roseibium aggregatum (strain ATCC 25650 / DSM 13394 / JCM 20685 / NBRC 16684 / NCIMB 2208 / IAM 12614 / B1) (Stappia aggregata): SIAM614_17839, L-lyxonate dehydratase (A0NP48; physiological direction left-to-right; by similarity)

Literature: PMID:24831290, PMID:31917558
